Ltc4s, leukotriene C4 synthase (Rattus norvegicus)

Lipid-related gene in the LIPID MAPS Proteome Database (LMP012853). Gene ID 114097. UniProt Q925U2.

Alternate names: leukotriene C4 synthase; LTC4 synthase; leukotriene-C(4) synthase;
Map Location: 10q22
EC Number: 4.4.1.20
Summary: conjugates leukotriene LTA4 with reduced glutathione (GSH) to form LTC4, mediates inflammatory responses in mast cells, eosinophils, basophils, monocytes-macrophages, and platelets [RGD, Feb 2006]
Catalytic Activity: Leukotriene C(4) = leukotriene A(4) + glutathione.
Function: Catalyzes the conjugation of leukotriene A4 with reduced glutathione to form leukotriene C4
Induction: Up-regulated by all-trans retinoic acid
Similarity: Belongs to the MAPEG family
Subcellular Location: Nucleus outer membrane ; Multi- pass membrane protein . Endoplasmic reticulum membrane {ECO:0000250}; Multi-pass membrane protein .
Subunit: Homotrimer. Interacts with ALOX5AP and ALOX5 (By similarity)
KEGG pathways: Arachidonic acid metabolism; Metabolic pathways
GO function: enzyme activator activity (IEA); glutathione binding (IDA); glutathione peroxidase activity (IBA); glutathione transferase activity (IBA); leukotriene-C4 synthase activity (IDA); protein heterodimerization activity (IPI)
GO process: cellular response to lipopolysaccharide (IEP); cellular response to vitamin A (IEP); leukotriene biosynthetic process (IDA); oxidation-reduction process (IBA); response to axon injury (IEP); response to drug (IEP); response to inorganic substance (IEP); response to lipopolysaccharide (IEP)
GO component: endoplasmic reticulum (IBA); integral component of membrane (IEA); intracellular membrane-bounded organelle (IDA); nuclear envelope (IBA)
Domains: 5-lipoxygenase-activating protein; FLAP/GST2/LTC4S, conserved site; Membrane associated eicosanoid/glutathione metabolism-like domain; Membrane-associated, eicosanoid/glutathione metabolism (MAPEG) protein